# HAVCR2 (hepatitis A virus cellular receptor 2)

Organism: Homo sapiens
Source: PhosphoSitePlus regulatory sites

Modified sites with a known effect (2):
- Y265 phosphorylation: IRSEENIyTIEENVY | function: receptor inactivation, induced; molecular association, regulation; intracellular localization | process: signaling pathway regulation; transcription, inhibited | protein binding: STAT1 (induced); Fyn (induced); P38A (induced); PIK3R1 (induced) | note: suppresses TCR-mediated activation of the NF-kB/NFAT reporter activity; PI3K-Akt-mTOR pathway for NK cells in liver; Galectin-9 increased the binding between Tim-3- and STAT1, nuclear localization of STAT1 is linhibited, enhanced SOCS1 expression | PMID 26492563; 27757304; 31848194
- Y272 phosphorylation: YTIEENVyEVEEPNE | function: receptor inactivation, induced; molecular association, regulation; intracellular localization | process: signaling pathway regulation; transcription, inhibited | protein binding: STAT1 (induced); Fyn (induced); P38A (induced); PIK3R1 (induced) | note: suppresses TCR-mediated activation of the NF-kB/NFAT reporter activity; PI3K-Akt-mTOR pathway for NK cells in liver; Galectin-9 increased the binding between Tim-3- and STAT1, nuclear localization of STAT1 is linhibited, enhanced SOCS1 expression | PMID 26492563; 27757304; 31848194

Protein type: Membrane protein, integral; Receptor, misc.
UniProt: Q8TDQ0
